Pathway figure: Systems Biology Approach Uncovers Cellular Strategies Used by Methylobacterium extorquens AM1 During the Switch from Multi- to Single-Carbon Growth
Paper: A Systems Biology Approach Uncovers Cellular Strategies Used by Methylobacterium extorquens AM1 During the Switch from Multi- to Single-Carbon Growth. Elizabeth Skovran, et al. PLoS One. 2010;5(11):e14091. PMC2991311, F4
Candidate Homo sapiens genes, from OCR of the figure and alias matching: RPE, CIT, CS, MAL, MICB, CAD, ADA, HPR, WAS

Caption: A boxed gene/protein name indicates the activity of this enzyme was measured. Red lettering for the protein designation indicates an increase in activity; green, decrease; black, no change. Metabolites appearing more than once are connected by gray lines. Changes are shown for (A) the initial response, time = 10–30 min with (B) serving as a legend. Graphs depicting changes for pre-methanol addition, time = 0 min; just prior to/at the start of cell growth, time = 1–2 h; and exponential cell growth, time = 3–6 h are included in . Reaction descriptions are included in along with gene expression intensities, LogRatios, fold changes and p-values. Mesaconyl-CoA, ethylmalonyl-CoA, methylsuccinyl-CoA were measured as free acids. **Color at T = 0 represents the concentration before methanol was added for all metabolites except for methanol which was calculated as 50 mM for the initial T = 0 value.
